Organism: Lactobacillus gasseri (strain ATCC 33323 / DSM 20243 / BCRC 14619 / CIP 102991 / JCM 1131 / KCTC 3163 / NCIMB 11718 / NCTC 13722 / AM63)

Member: Bifunctional protein GlmU, gene glmU (LGAS_0211), UniProt Q046K2, EC 2.7.7.23, 2.3.1.157
  alpha-D-glucosamine 1-phosphate + acetyl-CoA = N-acetyl-alpha-D-glucosamine 1-phosphate + CoA + H(+) [RHEA:13725]
  N-acetyl-alpha-D-glucosamine 1-phosphate + UTP + H(+) = UDP-N-acetyl-alpha-D-glucosamine + diphosphate [RHEA:13509]
  Cofactors: Mg(2+)
  Location: Cytoplasm
  Function: Catalyzes the last two sequential reactions in the de novo biosynthetic pathway for UDP-N-acetylglucosamine (UDP-GlcNAc). The C-terminal domain catalyzes the transfer of acetyl group from acetyl coenzyme A to glucosamine-1-phosphate (GlcN-1-P) to produce N-acetylglucosamine-1-phosphate (GlcNAc-1-P), which is converted into UDP-GlcNAc by the transfer of uridine 5-monophosphate (from uridine 5-triphosphate), a reaction catalyzed by the N-terminal domain.
  Evidence for the pathway: by sequence model

Pathway: LPS lipid A biosynthesis (bacterial outer membrane biogenesis) in Lactobacillus gasseri (strain ATCC 33323 / DSM 20243 / BCRC 14619 / CIP 102991 / JCM 1131 / KCTC 3163 / NCIMB 11718 / NCTC 13722 / AM63).
